# Secapin (UniProt A0A0K1YW63, HMDBP13508); also called AcSecapin-1

Organism: Apis cerana
Specific function: Serine protease inhibitor which exhibits antifibrinolytic, antielastolytic and antimicrobial activities (PubMed:27208884). Displays antimicrobial activity against bacteria and fungi (PubMed:27208884). Likely functions in the innate immune response to microbial infection and possibly in the venom, as an antifibrinolytic agent (PubMed:27208884). The recombinant form inhibits trypsin (IC(50)=80.02 nM, Ki=127.25 nM), chymotrypsin (IC(50)=393.78 nM, Ki=432.59 nM), the microbial serine proteases subtilisin A (IC(50)=379.20 nM, Ki=492.77 nM) and proteinase K (IC(50)=189.43 nM, Ki=271.76 nM), plasmin (IC(50)=457.98 nM, Ki=502.91 nM), human elastase (IC(50)=347.81 nM, Ki=469.90 nM) and porcine elastase (IC(50)=94.70 nM, Ki=125.62 nM) (PubMed:27208884). Does not inhibit thrombin (PubMed:27208884). Binds to human plasmin and inhibits the plasmin-mediated degradation of fibrin to fibrin degradation products (PubMed:27208884). Also binds to bacterial and fungal surfaces and exhibits antimicrobial activity against the Gram-positive bacteria B.thuringiensis (MIC=4.21 uM) and P.larvae (MIC=11.13 uM), the Gram-negative bacterium E.coli (MIC=6.50 uM), and the fungus B.bassiana (IC(50)=2.57 uM) (PubMed:27208884). The synthetic peptide also exhibits antimicrobial activity against the Gram-positive bacterium P.larvae (MIC=41.12 uM), the Gram-negative bacterium P.aeruginosa (MIC=65.75 uM), and the fungus B.bassiana (IC(50)=44.27 uM) (Ref.2). In vitro it does not induce an inflammatory response and has no cytotoxic activity against mouse embryo cells (Ref.2).
Domains: Secapin (PF17521)

## Associated metabolites
Fibrin

## Gene Ontology
Cellular component: extracellular region

## References
PMID 27208884